cholesterol + reduced [NADPH--hemoprotein reductase] + O2 = 26-hydroxycholesterol + oxidized [NADPH--hemoprotein reductase] + H2O + H(+)
Rhea reaction RHEA:50264

Left side:
- cholesterol: CHEBI:16113; formula C27H46O, charge 0; SMILES CC(C)CCC[C@@H](C)[C@H]1CC[C@H]2[C@@H]3CC=C4C[C@@H](O)CC[C@]4(C)[C@H]3CC[C@]12C
- reduced [NADPH--hemoprotein reductase]: GENERIC:11964; reactive part FMNH2 (CHEBI:57618)
- O2 [dioxygen]: CHEBI:15379; formula O2, charge 0; SMILES O=O
Right side:
- 26-hydroxycholesterol: CHEBI:17703; formula C27H46O2, charge 0; SMILES CC(CO)CCC[C@@H](C)[C@H]1CC[C@H]2[C@@H]3CC=C4C[C@@H](O)CC[C@]4(C)[C@H]3CC[C@]12C
- oxidized [NADPH--hemoprotein reductase]: GENERIC:11965; reactive part FMN (CHEBI:58210)
- H2O [water]: CHEBI:15377; formula H2O, charge 0; SMILES O
- H(+) [hydron]: CHEBI:15378; formula H, charge 1; SMILES [H+]
Reaction SMILES (left to right): [H][C@@]12C/C=C3/C[C@@H](O)CC[C@]3(C)[C@@]1([H])CC[C@@]1(C)[C@@]2([H])CC[C@]1([H])[C@H](C)CCCC(C)C.CC1=C(C)C=C2C(=C1)NC1=C(NC(=O)NC1=O)N2C[C@H](O)[C@H](O)[C@H](O)COP(=O)([O-])[O-].O=O>>[H][C@@]12C/C=C3/C[C@@H](O)CC[C@]3(C)[C@@]1([H])CC[C@@]1(C)[C@@]2([H])CC[C@]1([H])[C@H](C)CCCC(C)CO.CC1=C(C)C=C2C(=C1)/N=C1/C(=O)[N-]C(=O)N=C1N2C[C@H](O)[C@H](O)[C@H](O)COP(=O)([O-])[O-].[H]O[H].[H+]
Status: approved, chemically balanced.

Enzymes curated in Swiss-Prot (1 proteins, 1 organisms):
- Homo sapiens (Human): CYP3A4, Cytochrome P450 3A4 (P08684; physiological direction left-to-right; experimental; PMID:21576599)

Literature: PMID:21576599
